Reaction: H2O + L-Phenylalanine-p-nitroanilide <-> L-Phenylalanine + 4-Nitroaniline (SABIO-RK)

Bacillus subtilis: bacterial leucyl aminopeptidase (EC 3.4.11.10).
  - L-Phenylalanine-p-nitroanilide + H2O => L-Phenylalanine + 4-Nitroaniline; recombinant; pH 8, 30 °C; kcat 0.00028 s^-1, concentration(L-Phenylalanine-p-nitroanilide) 0.001 M